Possible Homo sapiens genes, matched automatically to the figure's text: WNT8A, WNT8B, FLI1, MYD88, DVL3, WNT5B, TLR4, WNT1, WNT7B, WNT2, NXN, FZD6, FZD2, GSK3A, FZD5, WNT4, FZD9, DVL2, FZD8, WNT10B, FZD4, FZD10, WNT6, GSK3B, IRF6, FZD7, WNT11, WNT16, FZD3, WNT7A, DVL1, WNT3A, WNT2B, FZD1, WNT9A, WNT5A, WNT10A, WNT3, WNT9B

Caption: Nrx in Wnt/Dvl and Toll-like receptor 4 (TLR4) signaling. Nrx was shown to suppress the Wnt/β-catenin pathway, which is involved in embryonic development and cancer. Secreted Wnt proteins bind to receptors of the Frizzled family and activate a signaling cascade. This process involves the cytosolic dishevelled (Dvl) protein, which inhibits the glycogen synthase kinase-3 (GSK3)-containing destruction apparatus and thereby phosphorylation and degradation of beta-catenin (β-cat). β-cat translocates into the nucleus and activates the transcription of Wnt-regulated target genes. Reduced Nrx binds to Dvl and suppresses Wnt/β-catenin signaling, whereas via “redox signals” oxidized Nrx does not. Similarly, reduced Nrx can inhibit TLR4 signaling, which is essential for embryonic development and the innate immune response. Lipopolysaccharide (LPS) stimulates the oligomerization of TLR4, inducing the recruitment of signal transduction adaptor proteins, such as myeloid differentiation primary response protein (MyD88). MyD88 activates a cascade of IKK and MAP kinases, leading to the phosphorylation and degradation of the inhibitor protein IκB, translocation of NF-κB (comprising subunits p65 and p50) into the nucleus, and activation of target genes. Reduced Nrx binds to Flightless-1 (Fli-1), forming an inhibitory complex with Myd88, suppressing TLR4-signaling.
Paper: Thioredoxins, Glutaredoxins, and Peroxiredoxins—Molecular Mechanisms and Health Significance: from Cofactors to Antioxidants to Redox Signaling. Eva-Maria Hanschmann, et al. Antioxid Redox Signal. 2013 Nov 1;19(13):1539-1605. PMC3797455, F10
Pathway figure: Nrx in Wnt/Dvl and Toll-like receptor 4 (TLR4) signaling
